Organism: Homo sapiens
Source: HGNC, mainclass

Members (10):
EMC1, EMC10, EMC2, EMC3, EMC4, EMC6, EMC7, EMC8, EMC9, MMGT1

Category: ER membrane protein complex subunits